Compound: 4,4'-Methylenedianiline
KEGG compound C14288
Also called: 4,4'-Diaminodiphenylmethane

Properties
* Formula: C13H14N2
* Exact mass: 198.1157
* Mol weight: 198.26

Cross-references
* CAS: 101-77-9
* PubChem: 17395288
* ChEBI: 32506
* J-GLOBAL: J4.995F
